Pathway: riboflavin biosynthesis
Organism: Helicobacter pylori (strain HPAG1)

Class: Cofactor biosynthesis

Sub-pathway: 5-amino-6-(D-ribitylamino)uracil from GTP
Step 1 of 4: GTP cyclohydrolase-2, gene ribA (HPAG1_0787), UniProt Q1CT68, EC 3.5.4.25
  GTP + 4 H2O = 2,5-diamino-6-hydroxy-4-(5-phosphoribosylamino)-pyrimidine + formate + 2 phosphate + 3 H(+) [RHEA:23704]
  Cofactors: Zn(2+)
  Function: Catalyzes the conversion of GTP to 2,5-diamino-6-ribosylamino-4(3H)-pyrimidinone 5'-phosphate (DARP), formate and pyrophosphate.
  Evidence for the pathway: by sequence model

Sub-pathway: riboflavin from 2-hydroxy-3-oxobutyl phosphate and 5-amino-6-(D-ribitylamino)uracil
Step 1 of 2: 6,7-dimethyl-8-ribityllumazine synthase, gene ribH (HPAG1_0002), UniProt Q1CVF3, EC 2.5.1.78
  (2S)-2-hydroxy-3-oxobutyl phosphate + 5-amino-6-(D-ribitylamino)uracil = 6,7-dimethyl-8-(1-D-ribityl)lumazine + phosphate + 2 H2O + H(+) [RHEA:26152]
  Evidence for the pathway: by sequence model
